MNXR133034: alcohol dehydrogenase (NADP(+))

Reaction: H(+) (MNXM1) + (4-hydroxyphenyl)acetaldehyde (MNXM479) + NADPH (MNXM738702) = 4-tyrosol (MNXM4964) + NADP(+) (MNXM5)
Mass and charge balanced.
Compounds:
- H(+) (MNXM1; mnx:PROTON), H, charge 1, SMILES [H+]
- (4-hydroxyphenyl)acetaldehyde (MNXM479; chebi:15621), C8H8O2, charge 0, SMILES O=CCC1=CC=C(O)C=C1
- NADPH (MNXM738702; chebi:57783), C21H26N7O17P3, charge -4, SMILES NC(=O)C1=CN([C@@H]2O[C@H](COP(=O)([O-])OP(=O)([O-])OC[C@H]3O[C@@H](N4C=NC5=C4N=CN=C5N)[C@H](OP(=O)([O-])[O-])[C@@H]3O)[C@@H](O)[C@H]2O)C=CC1
- 4-tyrosol (MNXM4964; chebi:1879), C8H10O2, charge 0, SMILES OCCC1=CC=C(O)C=C1
- NADP(+) (MNXM5; chebi:58349), C21H25N7O17P3, charge -3, SMILES NC(=O)C1=CC=C[N+]([C@@H]2O[C@H](COP(=O)([O-])OP(=O)([O-])OC[C@H]3O[C@@H](N4C=NC5=C4N=CN=C5N)[C@H](OP(=O)([O-])[O-])[C@@H]3O)[C@@H](O)[C@H]2O)=C1
EC numbers: 1.1.1.2 (alcohol dehydrogenase (NADP(+))); 1.1.1.21 (aldose reductase)

The same reaction in each source database:
- SABIO-RK 6895: H+ + NADPH + 4-Hydroxyphenylacetaldehyde = NADP+ + 4-Hydroxyphenylethanol
